Organisms with evidence: Moorena producens
Source: MetaCyc
The source copy stores no step order; order and directions below are inferred from shared metabolites.

Reaction steps:
1. L-valine + L-tryptophan + L-methionine + 2 NADPH + 2 H+ => N-methyl-L-valyl-L-tryptophanol + L-homocysteine + 2 H2O + 2 NADP+ (EC 2.3.1.-)
   enzyme: N-methyl-L-valyl-L-tryptophanol synthase [Moorena producens], encoded by ltxA (Q5V8A8)
2. N-methyl-L-valyl-L-tryptophanol + oxygen + 2 reduced ferredoxin [iron-sulfur] cluster + 2 H+ => (-)-indolactam V + 2 H2O + 2 oxidized ferredoxin [iron-sulfur] cluster (EC 1.14.19.-)
   enzyme: (-)-indolactam synthase [Moorena producens], encoded by ltxB (Q5V8A7); cofactors: heme c
3. (-)-indolactam V + geranyl diphosphate => lyngbyatoxin A + diphosphate (EC 2.5.1.-)
   enzyme: indolactam V geranyltransferase [Moorena producens], encoded by ltxC (Q5V8A6); cofactors: Mg2+
4. lyngbyatoxin A + NADPH + oxygen + H+ => lyngbyatoxin B + H2O + NADP+ (EC 1.14.13.-)
   enzyme: lyngbyatoxin A monooxygenase [Moorena producens], encoded by ltxD (Q5V8A5)
5. lyngbyatoxin A + oxygen + NADPH + H+ => lyngbyatoxin C + H2O + NADP+ (EC 1.14.13.-)
   enzyme: lyngbyatoxin A monooxygenase [Moorena producens], encoded by ltxD (Q5V8A5)
   follows step 3

Genes (4): ltxA, ltxB, ltxC, ltxD

Pathway name: lyngbyatoxin biosynthesis

Identifier: PWY-7708
Pathway class: Toxin Biosynthesis
Expected taxonomic range: Cyanobacteriota
